Category: tr16 tnf ngf
Organism: Homo sapiens
Source: HPMR, functional category of intercellular communication
Parent category: receptor

Members (3):
1. EDA2R, NGFR, TNFRSF18